An enzyme

This enzyme is Transferred to 3.1.1.64.
EC 5.2.1.7
Class: Isomerases > cis-trans-Isomerases > cis-trans Isomerases (only sub-subclass identified to date)

[Comment]
  Transferred entry: retinol isomerase. Transferred to EC 3.1.1.64, retinoid isomerohydrolase.

[History]
  EC 5.2.1.7 created 1989, deleted 2011
